Reaction: UDP-D-galactose + N-Acetyl-D-glucosaminyl-1,3-beta-D-galactosyl-1,4-D-glucosylceramide <-> UDP + beta-D-Galactosyl-1,4-N-acetyl-beta-D-glucosaminyl-1,3-beta-D-galactosyl-1,4-beta-D-glucosylceramide (SABIO-RK)
MetaNetX Reaction: MNXR153076

Bos taurus: Hexosyltransferases (EC 2.4.1).
  - N-Acetyl-D-glucosaminyl-1,3-beta-D-galactosyl-1,4-D-glucosylceramide + UDP-D-galactose => UDP + beta-D-Galactosyl-1,4-N-acetyl-beta-D-glucosaminyl-1,3-beta-D-galactosyl-1,4-beta-D-glucosylceramide; pH 6.8, 37 °C; concentration(N-Acetyl-D-glucosaminyl-1,3-beta-D-galactosyl-1,4-D-glucosylceramide) 0 to 3.4e-05 M, concentration(unknown compound) 8.333e-08 katal l^-1, Km(N-Acetyl-D-glucosaminyl-1,3-beta-D-galactosyl-1,4-D-glucosylceramide) 4e-06 M, concentration(UDP-D-galactose) 0.00156 M
  - UDP-D-galactose + N-Acetyl-D-glucosaminyl-1,3-beta-D-galactosyl-1,4-D-glucosylceramide => beta-D-Galactosyl-1,4-N-acetyl-beta-D-glucosaminyl-1,3-beta-D-galactosyl-1,4-beta-D-glucosylceramide + UDP; pH 6.8, 37 °C; concentration(UDP-D-galactose) 0 to 0.00078 M, Km(UDP-D-galactose) 3.1e-05 M, concentration(unknown compound) 8.333e-08 katal l^-1, concentration(N-Acetyl-D-glucosaminyl-1,3-beta-D-galactosyl-1,4-D-glucosylceramide) 0.01 mg/ml